# tRNA wybutosine-synthesizing protein 3 homolog (gene TYW3, UniProt Q6IPR3, HMDBP09051, locus 1p31.1); also called tRNA-yW-synthesizing protein 3

Organism: Homo sapiens
EC: 2.1.1.282
General function: Involved in methyltransferase activity
Specific function: Probable S-adenosyl-L-methionine-dependent methyltransferase that acts as a component of the wybutosine biosynthesis pathway. Wybutosine is a hyper modified guanosine with a tricyclic base found at the 3'-position adjacent to the anticodon of eukaryotic phenylalanine tRNA
Domains: TYW3 (PF02676)

## Associated metabolites
S-Adenosylmethionine

## References
PMID 14702039, PMID 15489334, PMID 16710414, PMID 17974005